RAB4B (RAB4B, member RAS oncogene family)
Signalling relations curated in SPIKE. Organism: Homo sapiens.

- Member of: Rab GTPases (family)